Relations of Homo sapiens RPL41P5 in Comparative Toxicogenomics Database, through Pathway Commons
This database curates links between chemicals and genes. Its gene-to-gene pairs are inferred by rule, often only because both genes are linked to the same chemical, so the cited papers may not show a direct effect.

RPL41P5 has its expression controlled by NAT10 [PMID 35877022].